Enzyme: Deleted entry
EC 2.4.1.6
Class: Transferases > Glycosyltransferases > Hexosyltransferases

Comment
* Deleted entry: maltose 3-glycosyltransferase

History
* EC 2.4.1.6 created 1961, deleted 1972
